Coenzyme A biosynthesis in Salmonella paratyphi A (strain AKU_12601)

Class: Cofactor biosynthesis

Sub-pathway: CoA from (R)-pantothenate
Step 1 of 5: Pantothenate kinase, gene coaA (SSPA3697), UniProt B5BJP4, EC 2.7.1.33
  (R)-pantothenate + ATP = (R)-4'-phosphopantothenate + ADP + H(+) [RHEA:16373]
  Location: Cytoplasm
  Evidence for the pathway: by sequence model
Step 4 of 5: Phosphopantetheine adenylyltransferase, gene coaD (SSPA3340), UniProt B5BI08, EC 2.7.7.3
  (R)-4'-phosphopantetheine + ATP + H(+) = 3'-dephospho-CoA + diphosphate [RHEA:19801]
  Cofactors: Mg(2+)
  Location: Cytoplasm
  Function: Reversibly transfers an adenylyl group from ATP to 4'-phosphopantetheine, yielding dephospho-CoA (dPCoA) and pyrophosphate.
  Evidence for the pathway: by sequence model
